N6-Hydroxy-L-lysine (cpd00757) in ModelSEED biochemistry

formula C6H14N2O3, charge 0, mass 162.0; SMILES [NH3+][C@@H](CCCCNO)C(=O)[O-]; InChIKey FZQOIMPLZAYIKU-YFKPBYRVSA-N

Synonyms: (2S)-2-ammonio-6-(hydroxyamino)hexanoate; (2S)-2-azaniumyl-6-(hydroxyamino)hexanoate; N(6)-hydroxy-L-lysine

KEGG C01028; MetaCyc CPD-265; ChEBI 57820

Formed in:
- NADPH + O2 + L-Lysine => H2O + NADP + N6-Hydroxy-L-lysine (rxn00311, EC 1.14.13.59)
Consumed in:
- Acetyl-CoA + N6-Hydroxy-L-lysine <=> CoA + N6-Acetyl-N6-hydroxylysine (rxn02266, EC 2.3.1.102)
- N6-Hydroxy-L-lysine + a (2Z)-unsaturated long-chain fatty acyl-[acp] <=> ACP + N6-[(2Z)-unsaturated long-chain fatty acyl]-N6-hydroxy-L-lysine (rxn57599)
- ATP + N6-Hydroxy-L-lysine + a holo-[MbtF peptidyl-carrier domain] <=> PPi + AMP (rxn58313)